Compound: Prosolanapyrone II
KEGG compound C19933

## Properties
Formula: C18H24O4
Exact mass: 304.1675
Mol weight: 304.38

## Reactions
Prosolanapyrone II + Oxygen <=> Prosolanapyrone III + Hydrogen peroxide (R09807, EC 1.1.3.42)

## Cross-references
PubChem: 135626399
